Focused Review of Synthetic Applications of Lawesson’s Reagent in Organic Synthesis
A Focused Review of Synthetic Applications of Lawesson’s Reagent in Organic Synthesis. Hena Khatoon, et al. Molecules. 2021 Nov;26(22):6937. PMC8618327, S18

Synthetic pathway to prepare trifluoro thiols (50).
